# 9,9'-dicis-zeta-Carotene
KEGG compound C15857
Also called: 9,9'-Di-cis-zeta-carotene

Properties
  Formula: C40H60
  Exact mass: 540.4695
  Mol weight: 540.90

Reactions
  15-cis-Phytoene <=> 9,9'-dicis-zeta-Carotene (R07510, EC 1.14.99.-)
  9,9'-dicis-zeta-Carotene + 2 Quinone <=> 7,9,7',9'-tetracis-Lycopene + 2 Hydroquinone (R07511, EC 1.3.5.6)
  9,15,9'-tricis-zeta-Carotene <=> 9,9'-dicis-zeta-Carotene (R09655, EC 5.2.1.12)
  9,9'-dicis-zeta-Carotene + Quinone <=> 7,9,9'-tricis-Neurosporene + Hydroquinone (R09656, EC 1.3.5.6)

Pathways
  Carotenoid biosynthesis (map00906)
  Metabolic pathways (map01100)
  Biosynthesis of secondary metabolites (map01110)

Modules
  Lycopene biosynthesis, geranylgeranyl-PP => lycopene (M00097)

Classification
  Lipids > PR  Prenol lipids > PR01 Isoprenoids > PR0107 C40 isoprenoids (tetraterpenes)

Cross-references
  PubChem: 47205177
  ChEBI: 48716
  LIPIDMAPS: LMPR01070295
  J-GLOBAL: J11.953I
